# ethanolamine-phosphate phosphate-lyase (deaminating; acetaldehyde-forming)
KEGG reaction R00748

[Equation]
Ethanolamine phosphate + H2O <=> Acetaldehyde + Ammonia + Orthophosphate

[Compounds]
  H2O (C00001, H2O)
  Orthophosphate (C00009, H3PO4)
  Ammonia (C00014, NH3)
  Acetaldehyde (C00084, C2H4O)
  Ethanolamine phosphate (C00346, C2H8NO4P)

[Substrate-product pairs]
  Acetaldehyde / Ethanolamine phosphate (RC00369)

[Pathways]
  Glycerophospholipid metabolism (map00564)
  Metabolic pathways (map01100)

[Enzymes]
  4.2.99.8 Transferred to (EC 4.2.3.2)

[Orthologs]
  ethanolamine-phosphate phospho-lyase (AGXT2L1, ETNPPL, K14286): human ETNPPL

[Cross-references]
  RHEA: 17892
